Gentamicins
Bombyx mori, Comparative Toxicogenomics Database, MeSH D005839

Gentamicins results in decreased activity of protein:
- LPR1 (PMID 18635456)
